The Krebs cycle enzymes (SDH, FH and IDH) are tumour suppressors and linked to EglN activity
Neuronal apoptosis by prolyl hydroxylation: implication in nervous system tumours and the Warburg conundrum. Susanne Schlisio. J Cell Mol Med. 2009 Oct;13(10):4104-4112. PMC2847199, F3

The Krebs cycle enzymes (SDH, FH and IDH) are tumour suppressors and linked to EglN activity. Inactivation of metabolic enzymes SDH, FH or IDH directly affects EglN activity. The EglN prolyl hydroxylases are dependent upon the Krebs cycle metabolite α-ketoglutarate as electron donor for hydroxylation activity. Loss of function mutation in IDH decreases α-ketoglutarate levels and subsequently impairs EglN function. On the other hand, mutation in SDH or FH leads to accumulation of succinate or fumarate respectively, which in turn product-inhibits EglN activity. Loss of function of SDH, FH or IDH would lead to impaired Krebs cycle activity and impaired oxidative phosphorylation with the consequence of enhanced glycolysis (Embden–Meyerhof pathway) to generate ATP. The generated pyruvate during glycolysis is redirected away from the Krebs cycle by conversion into lactate. Cancer cells tend to convert most glucose to lactate regardless of whether oxygen is present (aerobic glycolysis), an observation that was first made by Otto Warburg in 1924. Despite the striking difference in ATP production, cancer cells might favour aerobic glycolysis to escape from EglN hydroxylation, resulting in the accumulation of oncogenic HIFα. and/or resistant to EglN3-mediated apoptosis.
